E2F3 (Homo sapiens): relations recorded in PhosphoSitePlus

E2F3 has its phosphorylation controlled by CHEK1 [PMID 19917728, 26921499]; CHEK2 [PMID 19917728, 26921499].